Glyceraldehyde-3-phosphate dehydrogenase (gene GAP, UniProt P0DB19, HMDBP13250); also called GAPDH, NAD-dependent glyceraldehyde-3-phosphate dehydrogenase

Organism: Streptococcus pyogenes SSI-1
EC: 1.2.1.12
Specific function: Catalyzes the oxidative phosphorylation of glyceraldehyde 3-phosphate (G3P) to 1,3-bisphosphoglycerate (BPG) using the cofactor NAD. The first reaction step involves the formation of a hemiacetal intermediate between G3P and a cysteine residue, and this hemiacetal intermediate is then oxidized to a thioester, with concomitant reduction of NAD to NADH. The reduced NADH is then exchanged with the second NAD, and the thioester is attacked by a nucleophilic inorganic phosphate to produce BPG. Also binds human plasminogen.
Domains: Gp_dh_C (PF02800), Gp_dh_N (PF00044)

Reactions:
reaction R01061 (experimental data)

Pathways:
Biosynthesis of amino acids (map01230); Biosynthesis of secondary metabolites (map01110); Carbon metabolism (map01200); glycolysis; Glycolysis / Gluconeogenesis (map00010); Microbial metabolism in diverse environments (map01120)

Associated metabolites:
Hemiacetal

Gene Ontology:
Biological process: glycolysis; glucose metabolic process
Cellular component: cytoplasm
Molecular function: NAD binding; NADP binding; glyceraldehyde-3-phosphate dehydrogenase (NAD+) (phosphorylating) activity

References:
PMID 12799345